# Ethynodiol diacetate (JAN/USP)
KEGG drug D01294

Properties:
Formula: C24H32O4
Exact mass: 384.2301
Mol weight: 384.51

Efficacy:
Contraceptive, Progesterone receptor agonist

Targets:
NR3C3 (PGR)
NR3A1 (ESR1)

Pathways of the targets:
Oocyte meiosis (hsa04114)
Progesterone-mediated oocyte maturation (hsa04914)
Estrogen signaling pathway (hsa04915)

Class:
Hormonal agent
DG02004  Progesterone
DG01666  Progesterone receptor agonist

Classification:
Anatomical Therapeutic Chemical (ATC) classification > G GENITO URINARY SYSTEM AND SEX HORMONES > G03 SEX HORMONES AND MODULATORS OF THE GENITAL SYSTEM > G03D PROGESTOGENS > G03DC Estren derivatives > G03DC06 Etynodiol
Drug groups > Hormonal agent > DG02004  Progesterone > DG00470  Etynodiol
Drug groups > Hormonal agent > DG01666  Progesterone receptor agonist > DG00470  Etynodiol
Target-based classification of drugs > Nuclear receptors > Estrogen like receptors > Estrogen receptor > NR3A1 (ESR1)
Target-based classification of drugs > Nuclear receptors > Estrogen like receptors > 3-Ketosteroid receptor > NR3C3 (PGR)

Comment:
Ethynodiol is called Etynodiol in INN.
Progestin, estrene derivative
Same as: C12724
ATC code: G03DC06
Chemical structure group: DG00470
Product (mixture): D04460<US>

Cross-references:
CAS: 297-76-7
PubChem: 7848357
LigandBox: D01294
NIKKAJI: J5.459C
